Pathway: AMP biosynthesis via salvage pathway
Organism: Janthinobacterium sp. (strain Marseille) (Minibacterium massiliensis)

Class: Purine metabolism

Sub-pathway: AMP from ADP
Step 1 of 1: Adenylate kinase, gene adk (mma_2576), UniProt A6T169, EC 2.7.4.3
  AMP + ATP = 2 ADP [RHEA:12973]
  Location: Cytoplasm
  Function: Catalyzes the reversible transfer of the terminal phosphate group between ATP and AMP. Plays an important role in cellular energy homeostasis and in adenine nucleotide metabolism.
  Evidence for the pathway: by sequence model
